The 26 S Proteosome (26SP) Family (TC 8.A.249)

Transporter Classification Database family. Class 8: Accessory Factors Involved in Transport; subclass 8.A: Auxiliary transport proteins.

The 26 S Proteosome (26SP) Family

Substrate-engaged 26 S proteasome structures have suggested the mechanisms for ATP-hydrolysis-driven protein translocation (de la Peña et al. 2018). The 26 S proteasome is the primary eukaryotic degradation machine and thus is critically involved in numerous cellular processes. The heterohexameric adenosine triphosphatase (ATPase) motor of the proteasome unfolds and translocates targeted protein substrates into the open gate of a proteolytic core while a proteasomal deubiquitinase concomitantly removes substrate-attached ubiquitin chains. de la Peña et al. 2018 presented the cryo-EM structures of four distinct conformational states of the actively ATP-hydrolyzing, substrate-engaged 26 S proteasome. These structures reveal how mechanical substrate translocation accelerates deubiquitination and how ATP-binding, -hydrolysis, and phosphate-release events are coordinated within the AAA+ (ATPases associated with diverse cellular activities) motor to induce conformational changes and propel the substrate through the central pore (de la Peña et al. 2018).

The eukaryotic ubiquitin-proteasome system is responsible for most aspects of regulatory and quality-control protein degradation in cells (Tomko and Hochstrasser 2013). Its substrates, which are usually modified by polymers of ubiquitin, are ultimately degraded by the 26S proteasome. This 2.6-MDa protein complex is separated into a barrel-shaped proteolytic 20S core particle (CP) of 28 subunits capped on one or both ends by a 19S regulatory particle (RP) comprising at least 19 subunits. The RP coordinates substrate recognition, removal of substrate polyubiquitin chains, and substrate unfolding and translocation into the CP for degradation. Although many atomic structures of the CP have been determined, the RP has resisted high-resolution analysis. A combination of cryo-EM, biochemical analysis, and crystal structure determination of several RP subunits has yielded a near-atomic-resolution view of much of the complex. Major new insights into chaperone-assisted proteasome assembly have also recently emerged (Tomko and Hochstrasser 2013).